SynGO synapse annotation of Gria2
GO-CAM causal activity model. Organism: Rattus norvegicus.
Rationale: GluR2 measured with western blot in presynaptic synaptosome fractions. 8/9/2017 Pim - Experiments involve quantification of plasma membrane/surface levels of receptors via biotinylation assay. - Based on the known transmembrane topology of the protein, the "integral component of ... membrane" term was chosen.. Experimental description: Slices 400 lm thick were prepared from cortex and hippocampi of adult Wistar rats
Gene products: Gria2

Annotated activities:
1. activity of Gria2 [cell fractionation, immunodetection assay, qualitative western immunoblotting: PMID 16903873]
   occurs in: postsynaptic membrane (part of cerebral cortex) [PMID 16903873]